Kinetic measurements of one enzymatic reaction
Catharanthus roseus: tabersonine 16-hydroxylase (EC 1.14.14.103), CYP71D12 (P98183). Source: A Cytochrome P-450 Monooxygenase Catalyzes the First Step in the Conversion of Tabersonine to Vindoline in Catharanthus roseus (PMID 12228585).
  - forward direction; tissue leaf; rate law Michaelis-Menten; pH 8, 30 °C; concentration(NADPH) 0.001 M, Km(Tabersonine) 1.1e-05 M, concentration(Tabersonine) 0 to 0.00015 M, concentration(unknown compound) 2 to 8 mg/ml
  - forward direction; tissue leaf; rate law Michaelis-Menten; pH 8, 30 °C; Km(NADPH) 1.4e-05 M, concentration(NADPH) 0 to 0.001 M, concentration(Tabersonine) 3e-05 M, concentration(unknown compound) 2 to 8 mg/ml
  - forward direction; tissue leaf; inhibited by Cytochrome c
  - forward direction; tissue leaf; inhibited by Clotrimazole
  - forward direction; tissue leaf; inhibited by Miconazole
  - forward direction; tissue leaf; inhibited by Tricliphane
  - forward direction; tissue leaf; inhibited by Piperonylbutoxide
  - forward direction; tissue leaf; inhibited by 1-Phenylimidazole
Catharanthus roseus: tabersonine 16-hydroxylase (EC 1.14.14.103), CYP71D12 (P98183). Source: A pair of tabersonine 16-hydroxylases initiates the synthesis of vindoline in an organ-dependent manner in Catharanthus roseus (PMID 24108213).
  - forward direction
Catharanthus roseus: tabersonine 16-hydroxylase (EC 1.14.14.103), CYP71D351 (U5HKE8). Source: A pair of tabersonine 16-hydroxylases initiates the synthesis of vindoline in an organ-dependent manner in Catharanthus roseus (PMID 24108213).
  - forward direction; tissue leaf

Reaction: H+ + NADPH + O2 + Tabersonine <-> H2O + NADP+ + 16-Hydroxytabersonine (SABIO-RK)